Ether lipids and a peroxisomal riddle in sperm
Ether lipids and a peroxisomal riddle in sperm. Mayrene Horta Remedios, et al. Front Cell Dev Biol. 2023;11:1166232. PMC10309183, F4

Peroxisomal core ether lipid biosynthetic pathway is present in sperm. In somatic cells, ether lipid biosynthesis is initiated in peroxisomes (A) and is finalized in the endoplasmic reticulum (B) where enzymes may be able to use both acyl and alkyl precursors (question mark). Boxed enzymes and pathways labelled in gold are found in sperm according to ; , ; ; and . Note peroxisome and ER compartments are believed to be missing in sperm. DHAP, Dihydroxyacetone phosphate; G3P, glycerol 3-phosphate; PA, phosphatidic acid; DAG, diacylglycerol; GNPAT, DHAP acyltransferase; AGPS, alkyl-DHAP synthase; DHRS7B, acyl/alkyl DHAP reductase; FAR; fatty acyl-CoA reductase; FALDH fatty aldehyde dehydrogenase; GPAT, G3-P acyltransferase; AGPAT, 1-acyl G3-P acyltransferase; LPIN, lipin PA phosphatase.

Text mining of the figure suggests these Homo sapiens genes: GNPAT, GPAT3, GPAT4, GPAT2, FAR1, AGPS, DHRS7B
